Transferred to 1.23.5.1
EC 1.10.99.3
Class: Oxidoreductases > Acting on diphenols and related substances as donors > With unknown physiological acceptors

[Comment]
* Transferred entry: violaxanthin de-epoxidase. Now classified as EC 1.23.5.1, violaxanthin de-epoxidase.

[History]
* EC 1.10.99.3 created 2005, deleted 2014
